Relations of Homo sapiens GAPDHP60 in Comparative Toxicogenomics Database, through Pathway Commons

GAPDHP60 is affected by DDT [PMID 25014179].